Urethane
Rattus norvegicus, Comparative Toxicogenomics Database, MeSH D014520

Urethane results in decreased expression of mRNA:
- Nos2, Ptgs1, Ptgs2 (PMID 11211925)
- Il1b, Tnf (PMID 15207037)

Urethane results in increased expression of mRNA:
- Bik, Casp2, Traf3 (PMID 16978161)
- Il6 (PMID 15207037)

Urethane results in increased activity of protein:
- Mapk1, Mapk3 (PMID 12951195)

Urethane results in decreased lipidation of protein:
- Cd59b (PMID 27931811)

Urethane results in increased expression of protein:
- Fos (PMID 11442774)

Urethane results in increased mutagenesis of gene:
- Kras (PMID 18271921)

Urethane results in increased secretion of protein:
- Pomc (PMID 2846107)

Interactions in context:
- Urethane promotes the reaction [Acetylcholine binds to and results in increased activity of [CHRNA4 protein binds to CHRNB2 protein]] (PMID 11812690)
- Flurbiprofen promotes the reaction [Urethane inhibits the reaction [Carrageenan results in increased expression of FOS protein]] (PMID 11164833)
- [Nitroprusside co-treated with Urethane] affects the expression of FOS protein (PMID 11588591)
- [Nitroprusside co-treated with Urethane co-treated with Chloralose] results in increased expression of FOS protein (PMID 12088752)
- Urethane inhibits the reaction [Carrageenan results in increased expression of FOS protein] (PMID 11164833)
- Urethane inhibits the reaction [Cocaine results in increased expression of FOS protein] (PMID 15219685)
- Urethane inhibits the reaction [Flurbiprofen inhibits the reaction [Carrageenan results in increased expression of FOS protein]] (PMID 11164833)
- Urethane inhibits the reaction [GAST protein results in increased secretion of Histamine] (PMID 10864877)
- Urethane inhibits the reaction [Kainic Acid binds to and results in increased activity of GRIA1 protein] (PMID 11812690)
- Urethane inhibits the reaction [Kainic Acid binds to and results in increased activity of GRIA2 protein] (PMID 11812690)
- Ozone promotes the reaction [Urethane results in decreased expression of IL1B mRNA] (PMID 15207037)
- Acetic Acid promotes the reaction [Urethane results in increased activity of MAPK1 protein] (PMID 12951195)
- Acetic Acid promotes the reaction [Urethane results in increased activity of MAPK3 protein] (PMID 12951195)
- Urethane results in increased mutagenesis of and results in decreased activity of PIGA protein (PMID 27931811)
- Urethane affects the reaction [TAC1 protein affects the abundance of Acetylcholine] (PMID 11020227)
- [Nitroprusside co-treated with Urethane co-treated with Chloralose] results in increased expression of TH protein (PMID 12088752)
- Ozone promotes the reaction [Urethane results in decreased expression of TNF mRNA] (PMID 15207037)

Effects on cell and tissue processes:
- Urethane results in decreased calcium-mediated signaling, in Neocortex, Pyramidal Cells (PMID 18199815)
- Urethane results in decreased GPI anchor biosynthetic process, in Reticulocytes (PMID 27931811)
- [Atenolol co-treated with Urethane] results in increased regulation of blood pressure, in Blood Vessels (PMID 2900909)
- [Chloralose co-treated with Urethane] affects regulation of blood pressure, in Blood Vessels (PMID 6852195)
- [IPS 339 co-treated with Urethane] results in increased regulation of blood pressure, in Blood Vessels (PMID 2900909)
- [Propranolol co-treated with Urethane] results in increased regulation of blood pressure, in Blood Vessels (PMID 2900909)
- Urethane inhibits the reaction [Norepinephrine results in increased regulation of blood pressure], in Cardiovascular System (PMID 4348181)
- Urethane results in decreased regulation of blood pressure, in Blood Vessels (PMID 2900909)
- Urethane results in decreased regulation of heart rate, in Heart (PMID 2900909)
- Urethane affects regulation of nervous system process, in Neocortex (PMID 7922598)
